glucosylceramide beta-1,4-galactosyltransferase
Rhea reaction RHEA:31495

Enzyme classification: EC 2.4.1.274, glucosylceramide beta-1,4-galactosyltransferase
Equation: a beta-D-glucosyl-(1<->1')-N-acylsphing-4-enine + UDP-alpha-D-galactose = a beta-D-Gal-(1->4)-beta-D-Glc-(1<->1)-Cer(d18:1(4E)) + UDP + H(+)
Left side:
- a beta-D-glucosyl-(1<->1')-N-acylsphing-4-enine [β-D-glucosyl-N-acylsphingosine]: CHEBI:22801; formula C25H46NO8R, charge 0; SMILES *C(=O)N[C@@H](CO[C@@H]1O[C@H](CO)[C@@H](O)[C@H](O)[C@H]1O)[C@H](O)/C=C/CCCCCCCCCCCCC
- UDP-alpha-D-galactose [UDP-α-D-galactose(2−)]: CHEBI:66914; formula C15H22N2O17P2, charge -2; SMILES O=c1ccn([C@@H]2O[C@H](COP(=O)([O-])OP(=O)([O-])O[C@H]3O[C@H](CO)[C@H](O)[C@H](O)[C@H]3O)[C@@H](O)[C@H]2O)c(=O)[nH]1
Right side:
- a beta-D-Gal-(1->4)-beta-D-Glc-(1<->1)-Cer(d18:1(4E)) [β-D-galactosyl-(1→4)-β-D-glucosyl-(1↔1)-N-acylsphingosine]: CHEBI:17950; formula C31H56NO13R, charge 0; SMILES *C(=O)N[C@@H](CO[C@@H]1O[C@H](CO)[C@@H](O[C@@H]2O[C@H](CO)[C@H](O)[C@H](O)[C@H]2O)[C@H](O)[C@H]1O)[C@H](O)/C=C/CCCCCCCCCCCCC
- UDP [UDP(3−)]: CHEBI:58223; formula C9H11N2O12P2, charge -3; SMILES O=c1ccn([C@@H]2O[C@H](COP(=O)([O-])OP(=O)([O-])[O-])[C@@H](O)[C@H]2O)c(=O)[nH]1
- H(+) [hydron]: CHEBI:15378; formula H, charge 1; SMILES [H+]
Reaction SMILES (left to right): *C(=O)N[C@@H](CO[C@@H]1O[C@H](CO)[C@@H](O)[C@H](O)[C@H]1O)[C@H](O)/C=C/CCCCCCCCCCCCC.O=C1C=CN([C@@H]2O[C@H](COP(=O)([O-])OP(=O)([O-])O[C@H]3O[C@H](CO)[C@H](O)[C@H](O)[C@H]3O)[C@@H](O)[C@H]2O)C(=O)N1>>*C(=O)N[C@@H](CO[C@@H]1O[C@H](CO)[C@@H](O[C@@H]2O[C@H](CO)[C@H](O)[C@H](O)[C@H]2O)[C@H](O)[C@H]1O)[C@H](O)/C=C/CCCCCCCCCCCCC.O=C1C=CN([C@@H]2O[C@H](COP(=O)([O-])OP(=O)([O-])[O-])[C@@H](O)[C@H]2O)C(=O)N1.[H+]
Status: approved, chemically balanced.
Gene Ontology function: GO:0008489 UDP-galactose:glucosylceramide beta-1,4-galactosyltransferase activity
Cross-references: Reactome R-HSA-9851347.2; KEGG R03354; MetaCyc RXN-12119
Specific form of: a beta-D-glucosylceramide + UDP-alpha-D-galactose = a beta-D-galactosyl-(1->4)-beta-D-glucosyl-(1<->1)-ceramide + UDP + H(+) (RHEA:62552)

Enzymes curated in Swiss-Prot (7 proteins, 5 organisms):
- Homo sapiens (Human): B4GALT5, Beta-1,4-galactosyltransferase 5 (O43286; physiological direction left-to-right; experimental; PMID:24498430); B4GALT6, Beta-1,4-galactosyltransferase 6 (Q9UBX8; physiological direction left-to-right; experimental; PMID:1551920, PMID:24498430, PMID:3099851)
- Mus musculus (Mouse): B4galt5, Beta-1,4-galactosyltransferase 5 (Q9JMK0; physiological direction left-to-right; experimental; PMID:20574042, PMID:21057870, PMID:23882130, PMID:30114188); B4galt6, Beta-1,4-galactosyltransferase 6 (Q9WVK5; physiological direction left-to-right; experimental; PMID:23882130, PMID:30114188)
- Rattus norvegicus (Rat): B4galt6, Beta-1,4-galactosyltransferase 6 (O88419; physiological direction left-to-right; experimental; PMID:9593693)
- Danio rerio (Zebrafish) (Brachydanio rerio): b4galt5, Beta-1,4-galactosyltransferase 5 (Q3YL68; physiological direction left-to-right; by similarity)
- Sus scrofa (Pig): B4GALT5, Beta-1,4-galactosyltransferase 5 (A0A1S6M251; physiological direction left-to-right; by similarity)

Literature: PMID:1551920, PMID:3099851, PMID:30114188, PMID:9593693, PMID:21057870, PMID:10320813
